EC 2.4.2.18: anthranilate phosphoribosyltransferase (part 1 of 2)

Reaction catalysed:
- N-(5-phospho-beta-D-ribosyl)anthranilate + diphosphate = 5-phospho-alpha-D-ribose 1-diphosphate + anthranilate
Other names: phosphoribosyl-anthranilate diphosphorylase; phosphoribosyl-anthranilate pyrophosphorylase
Comments:
- In some organisms, this enzyme is part of a multifunctional protein together with one or more components of the system for biosynthesis of tryptophan (EC 4.1.1.48, EC 4.1.3.27, EC 4.2.1.20 and EC 5.3.1.24).
Class: Transferases (EC 2.-.-.-) > Glycosyltransferases (EC 2.4.-.-) > Pentosyltransferases (EC 2.4.2.-)
Rhea reactions: N-(5-phospho-beta-D-ribosyl)anthranilate + diphosphate = 5-phospho-alpha-D-ribose 1-diphosphate + anthranilate (RHEA:11768)
Cofactors recorded on its proteins: Mg(2+) (566)
Pathways recorded on its proteins:
- Amino-acid biosynthesis; L-tryptophan biosynthesis; L-tryptophan from chorismate (578)

Swiss-Prot proteins (573 in 570 organisms):
- Acetivibrio thermocellus (strain ATCC 27405 / DSM 1237 / JCM 9322 / NBRC 103400 / NCIMB 10682 / NRRL B-4536 / VPI 7372) (Clostridium thermocellum): trpD (A3DDS8)
- Acidithiobacillus ferrooxidans (strain ATCC 23270 / DSM 14882 / CIP 104768 / NCIMB 8455) (Ferrobacillus ferrooxidans (strain ATCC 23270)): trpD (B7JBC1)
- Acidithiobacillus ferrooxidans (strain ATCC 53993 / BNL-5-31) (Leptospirillum ferrooxidans (ATCC 53993)): trpD (B5ERI3)
- Acidothermus cellulolyticus (strain ATCC 43068 / DSM 8971 / 11B): trpD (A0LTH9)
- Acidovorax ebreus (strain TPSY) (Diaphorobacter sp. (strain TPSY)): trpD (B9MBS3)
- Acidovorax sp. (strain JS42): trpD (A1W2Z7)
- Acinetobacter baumannii (strain ATCC 17978 / DSM 105126 / CIP 53.77 / LMG 1025 / NCDC KC755 / 5377): trpD (A3M784)
- Acinetobacter baumannii (strain AYE): trpD (B0VBS2)
- Acinetobacter baumannii (strain SDF): trpD (B0VUS1)
- Acinetobacter baylyi (strain ATCC 33305 / BD413 / ADP1): trpD (P00500)
- Actinobacillus pleuropneumoniae serotype 3 (strain JL03): trpD (B0BQA6)
- Actinobacillus pleuropneumoniae serotype 5b (strain L20): trpD (A3N1G7)
- Actinobacillus pleuropneumoniae serotype 7 (strain AP76): trpD (B3GY52)
- Actinobacillus succinogenes (strain ATCC 55618 / DSM 22257 / CCUG 43843 / 130Z): trpD (A6VNT3)
- Aeromonas hydrophila subsp. hydrophila (strain ATCC 7966 / DSM 30187 / BCRC 13018 / CCUG 14551 / JCM 1027 / KCTC 2358 / NCIMB 9240 / NCTC 8049): trpD (A0KMC8)
- Aeromonas salmonicida (strain A449): trpD (A4SKT3)
- Aeropyrum pernix (strain ATCC 700893 / DSM 11879 / JCM 9820 / NBRC 100138 / K1): trpD (Q9Y8T2)
- Afipia carboxidovorans (strain ATCC 49405 / DSM 1227 / KCTC 32145 / OM5) (Oligotropha carboxidovorans): trpD (B6JG28)
- Agathobacter rectalis (strain ATCC 33656 / DSM 3377 / JCM 17463 / KCTC 5835 / VPI 0990) (Eubacterium rectale): trpD (C4ZI69)
- Agrobacterium fabrum (strain C58 / ATCC 33970) (Agrobacterium tumefaciens (strain C58)): trpD (Q8UER8)
- Albidiferax ferrireducens (strain ATCC BAA-621 / DSM 15236 / T118) (Rhodoferax ferrireducens): trpD (Q21SE7)
- Alcanivorax borkumensis (strain ATCC 700651 / DSM 11573 / NCIMB 13689 / SK2): trpD (Q0VMX5)
- Alkalilimnicola ehrlichii (strain ATCC BAA-1101 / DSM 17681 / MLHE-1): trpD (Q0A6E7)
- Alkaliphilus metalliredigens (strain QYMF): trpD (A6TM73)
- Anaeromyxobacter dehalogenans (strain 2CP-C): trpD (Q2IGV6)
- Anaeromyxobacter dehalogenans (strain ATCC BAA-258 / DSM 21875 / 2CP-1): trpD (B8JAL5)
- Anaeromyxobacter sp. (strain Fw109-5): trpD (A7H793)
- Anaeromyxobacter sp. (strain K): trpD (B4UHD1)
- Aquifex aeolicus (strain VF5): trpD (O66576)
- Arabidopsis thaliana (Mouse-ear cress): PAT1 (Q02166)
- Archaeoglobus fulgidus (strain ATCC 49558 / DSM 4304 / JCM 9628 / NBRC 100126 / VC-16): trpCD (O28668)
- Aromatoleum aromaticum (strain DSM 19018 / LMG 30748 / EbN1) (Azoarcus sp. (strain EbN1)): trpD (Q5P2G2)
- Arthrobacter sp. (strain FB24): trpD (A0JX18)
- Azoarcus olearius: trpD (A1KAT3)
- Azorhizobium caulinodans (strain ATCC 43989 / DSM 5975 / JCM 20966 / LMG 6465 / NBRC 14845 / NCIMB 13405 / ORS 571): trpD (A8I839)
- Azospirillum brasilense: trpD (P26924)
- Azotobacter vinelandii (strain DJ / ATCC BAA-1303): trpD (C1DHY8)
- Bacillus anthracis: trpD (Q81TM1)
- Bacillus anthracis (strain A0248): trpD (C3P3T7)
- Bacillus anthracis (strain CDC 684 / NRRL 3495): trpD (C3LAW1)
- Bacillus caldotenax: trpD (P30525)
- Bacillus cereus (strain 03BB102): trpD (C1ELE7)
- Bacillus cereus (strain AH187): trpD (B7I0E9)
- Bacillus cereus (strain AH820): trpD (B7JES7)
- Bacillus cereus (strain ATCC 10987 / NRS 248): trpD (Q73BR0)
- Bacillus cereus (strain ATCC 14579 / DSM 31 / CCUG 7414 / JCM 2152 / NBRC 15305 / NCIMB 9373 / NCTC 2599 / NRRL B-3711): trpD (Q81GG8)
- Bacillus cereus (strain B4264): trpD (B7HGZ8)
- Bacillus cereus (strain G9842): trpD (B7IM73)
- Bacillus cereus (strain Q1): trpD (B9IU35)
- Bacillus cereus (strain ZK / E33L): trpD (Q63ED0)
- Bacillus licheniformis (strain ATCC 14580 / DSM 13 / JCM 2505 / CCUG 7422 / NBRC 12200 / NCIMB 9375 / NCTC 10341 / NRRL NRS-1264 / Gibson 46): trpD (Q65I32)
- Bacillus mycoides (strain KBAB4) (Bacillus weihenstephanensis): trpD (A9VJV9)
- Bacillus pumilus (Bacillus mesentericus): trpD (P18261)
- Bacillus pumilus (strain SAFR-032): trpD (A8FEK1)
- Bacillus subtilis (strain 168): trpD (P03947)
- Bacillus thuringiensis (strain Al Hakam): trpD (A0RB61)
- Bacillus thuringiensis subsp. konkukian (strain 97-27): trpD (Q6HLU7)
- Bacillus velezensis (strain DSM 23117 / BGSC 10A6 / LMG 26770 / FZB42) (Bacillus amyloliquefaciens subsp. plantarum): trpD (A7Z619)
- Bacteroides fragilis (strain ATCC 25285 / DSM 2151 / CCUG 4856 / JCM 11019 / LMG 10263 / NCTC 9343 / Onslow / VPI 2553 / EN-2): trpD (Q5LBZ5)
- Bacteroides fragilis (strain YCH46): trpD (Q64SX6)
- Bacteroides thetaiotaomicron (strain ATCC 29148 / DSM 2079 / JCM 5827 / CCUG 10774 / NCTC 10582 / VPI-5482 / E50): trpD (Q8AAD5)
- Beijerinckia indica subsp. indica (strain ATCC 9039 / DSM 1715 / NCIMB 8712): trpD (B2IKP4)
- Blochmanniella pennsylvanica (strain BPEN): trpD (Q494D8)
- Bordetella avium (strain 197N): trpD (Q2KU98)
- Bordetella bronchiseptica (strain ATCC BAA-588 / NCTC 13252 / RB50) (Alcaligenes bronchisepticus): trpD (Q7WEK7)
- Bordetella parapertussis (strain 12822 / ATCC BAA-587 / NCTC 13253): trpD (Q7W388)
- Bordetella pertussis (strain Tohama I / ATCC BAA-589 / NCTC 13251): trpD (Q7VU66)
- Bordetella petrii (strain ATCC BAA-461 / DSM 12804 / CCUG 43448 / CIP 107267 / Se-1111R): trpD (A9HY12)
- Bradyrhizobium diazoefficiens (strain JCM 10833 / BCRC 13528 / IAM 13628 / NBRC 14792 / USDA 110): trpD (P94326)
- Bradyrhizobium sp. (strain BTAi1 / ATCC BAA-1182): trpD (A5EK24)
- Bradyrhizobium sp. (strain ORS 278): trpD (A4YVD5)
- Brevibacillus brevis (strain 47 / JCM 6285 / NBRC 100599): trpD (C0ZCE2)
- Brucella abortus (strain 2308): trpD (Q2YRR5)
- Brucella abortus (strain S19): trpD (B2S5Z0)
- Brucella abortus biovar 1 (strain 9-941): trpD (Q57CZ9)
- Brucella anthropi (strain ATCC 49188 / DSM 6882 / CCUG 24695 / JCM 21032 / LMG 3331 / NBRC 15819 / NCTC 12168 / Alc 37) (Ochrobactrum anthropi): trpD (A6X0L1)
- Brucella canis (strain ATCC 23365 / NCTC 10854 / RM-666): trpD (A9M5F3)
- Brucella melitensis biotype 1 (strain ATCC 23456 / CCUG 17765 / NCTC 10094 / 16M): trpD (Q8YHF7)
- Brucella melitensis biotype 2 (strain ATCC 23457): trpD (C0RJB0)
- Brucella ovis (strain ATCC 25840 / 63/290 / NCTC 10512): trpD (A5VQR4)
- Brucella suis (strain ATCC 23445 / NCTC 10510): trpD (B0CGT8)
- Brucella suis biovar 1 (strain 1330): trpD (Q8G0F5)
- Buchnera aphidicola subsp. Acyrthosiphon pisum (strain 5A): trpD (B8D972)
- Buchnera aphidicola subsp. Acyrthosiphon pisum (strain APS) (Acyrthosiphon pisum symbiotic bacterium): trpD (P57367)
- Buchnera aphidicola subsp. Acyrthosiphon pisum (strain Tuc7): trpD (B8D7H6)
- Buchnera aphidicola subsp. Baizongia pistaciae (strain Bp): trpD (P59415)
- Buchnera aphidicola subsp. Diuraphis noxia: trpD (O68426)
- Buchnera aphidicola subsp. Melaphis rhois: trpD (Q9RQ35)
- Buchnera aphidicola subsp. Schizaphis graminum (strain Sg): trpD (P42392)
- Buchnera aphidicola subsp. Schlechtendalia chinensis: trpD (Q44602)
- Burkholderia ambifaria (strain ATCC BAA-244 / DSM 16087 / CCUG 44356 / LMG 19182 / AMMD) (Burkholderia cepacia (strain AMMD)): trpD (Q0BIM7)
- Burkholderia ambifaria (strain MC40-6): trpD (B1YSF6)
- Burkholderia cenocepacia (strain ATCC BAA-245 / DSM 16553 / LMG 16656 / NCTC 13227 / J2315 / CF5610) (Burkholderia cepacia (strain J2315)): trpD (B4E7A8)
- Burkholderia cenocepacia (strain HI2424): trpD (A0K459)
- Burkholderia lata (strain ATCC 17760 / DSM 23089 / LMG 22485 / NCIMB 9086 / R18194 / 383): trpD (Q39JZ6)
- Burkholderia mallei (strain ATCC 23344): trpD (Q62DC9)
- Burkholderia mallei (strain NCTC 10229): trpD (A2RYI2)
- Burkholderia mallei (strain NCTC 10247): trpD (A3MFQ3)
- Burkholderia mallei (strain SAVP1): trpD (A1UW99)
- Burkholderia multivorans (strain ATCC 17616 / 249): trpD (Q845X9)
- Burkholderia orbicola (strain AU 1054): trpD (Q1BSD3)
- Burkholderia orbicola (strain MC0-3): trpD (B1JUU6)
- Burkholderia pseudomallei (strain 1106a): trpD (A3NZP5)
- Burkholderia pseudomallei (strain 1710b): trpD (Q3JNB1)
- Burkholderia pseudomallei (strain 668): trpD (A3NDZ2)
- Burkholderia pseudomallei (strain K96243): trpD (Q63QH1)
- Burkholderia thailandensis (strain ATCC 700388 / DSM 13276 / CCUG 48851 / CIP 106301 / E264): trpD (Q2SUI1)
- Burkholderia vietnamiensis (strain G4 / LMG 22486) (Burkholderia cepacia (strain R1808)): trpD (A4JB68)
- Caldanaerobacter subterraneus subsp. tengcongensis (strain DSM 15242 / JCM 11007 / NBRC 100824 / MB4) (Thermoanaerobacter tengcongensis): trpD (Q8R9M6)
- Caldicellulosiruptor bescii (strain ATCC BAA-1888 / DSM 6725 / KCTC 15123 / Z-1320) (Anaerocellum thermophilum): trpD (B9MKD0)
- Caldicellulosiruptor saccharolyticus (strain ATCC 43494 / DSM 8903 / Tp8T 6331): trpD (A4XLM7)
- Caldivirga maquilingensis (strain ATCC 700844 / DSM 13496 / JCM 10307 / IC-167): trpD (A8MDL8)
- Carboxydothermus hydrogenoformans (strain ATCC BAA-161 / DSM 6008 / Z-2901): trpD (Q3ABS0)
- Caulobacter sp. (strain K31): trpD (B0SYZ3)
- Caulobacter vibrioides (strain ATCC 19089 / CIP 103742 / CB 15) (Caulobacter crescentus): trpD (Q9A728)
- Caulobacter vibrioides (strain NA1000 / CB15N) (Caulobacter crescentus): trpD (B8GWP8)
- Cellvibrio japonicus (strain Ueda107) (Pseudomonas fluorescens subsp. cellulosa): trpD (B3PLP1)
- Cenarchaeum symbiosum (strain A): trpD (A0RX34)
- Cereibacter sphaeroides (strain ATCC 17023 / DSM 158 / JCM 6121 / CCUG 31486 / LMG 2827 / NBRC 12203 / NCIMB 8253 / ATH 2.4.1.) (Rhodobacter sphaeroides): trpD (Q9ZFA8)
- Cereibacter sphaeroides (strain ATCC 17025 / ATH 2.4.3) (Rhodobacter sphaeroides): trpD (A4WX68)
- Cereibacter sphaeroides (strain ATCC 17029 / ATH 2.4.9) (Rhodobacter sphaeroides): trpD (A3PHK8)
- Cereibacter sphaeroides (strain KD131 / KCTC 12085) (Rhodobacter sphaeroides): trpD (B9KMV1)
- Chelativorans sp. (strain BNC1): trpD (Q11HU2)
- Chlamydia caviae (strain ATCC VR-813 / DSM 19441 / 03DC25 / GPIC) (Chlamydophila caviae): trpD (Q822W6)
- Chlamydia felis (strain Fe/C-56) (Chlamydophila felis): trpD (Q254S7)
- Chlorobaculum parvum (strain DSM 263 / NCIMB 8327) (Chlorobium vibrioforme subsp. thiosulfatophilum): trpD (B3QM44)
- Chlorobaculum tepidum (strain ATCC 49652 / DSM 12025 / NBRC 103806 / TLS) (Chlorobium tepidum): trpD (Q8KC17)
- Chlorobium chlorochromatii (strain CaD3): trpD (Q3APT3)
- Chlorobium limicola (strain DSM 245 / NBRC 103803 / 6330): trpD (B3EH38)
- Chlorobium luteolum (strain DSM 273 / BCRC 81028 / 2530) (Pelodictyon luteolum): trpD (Q3B2H3)
- Chlorobium phaeobacteroides (strain BS1): trpD (B3EMT4)
- Chlorobium phaeobacteroides (strain DSM 266 / SMG 266 / 2430): trpD (A1BE13)
- Chlorobium phaeovibrioides (strain DSM 265 / 1930) (Prosthecochloris vibrioformis (strain DSM 265)): trpD (A4SFZ6)
- Chloroflexus aggregans (strain MD-66 / DSM 9485): trpD (B8G5C5)
- Chloroflexus aurantiacus (strain ATCC 29364 / DSM 637 / Y-400-fl): trpD (B9LEV9)
- Chloroflexus aurantiacus (strain ATCC 29366 / DSM 635 / J-10-fl): trpD (A9WCH7)
- Chloroherpeton thalassium (strain ATCC 35110 / GB-78): trpD (B3QUY6)
- Christiangramia forsetii (strain DSM 17595 / CGMCC 1.15422 / KT0803) (Gramella forsetii): trpD (A0M4T1)
- Chromobacterium violaceum (strain ATCC 12472 / DSM 30191 / JCM 1249 / CCUG 213 / NBRC 12614 / NCIMB 9131 / NCTC 9757 / MK): trpD (Q7NW17)
- Chromohalobacter israelensis (strain ATCC BAA-138 / DSM 3043 / CIP 106854 / NCIMB 13768 / 1H11) (Chromohalobacter salexigens): trpD (Q1QV38)
- Citrifermentans bemidjiense (strain ATCC BAA-1014 / DSM 16622 / JCM 12645 / Bem) (Geobacter bemidjiensis): trpD (B5EBU6)
- Clavibacter michiganensis subsp. michiganensis (strain NCPPB 382): trpD (A5CS25)
- Clavibacter sepedonicus (Clavibacter michiganensis subsp. sepedonicus): trpD (B0REA1)
- Clostridium acetobutylicum (strain ATCC 824 / DSM 792 / JCM 1419 / IAM 19013 / LMG 5710 / NBRC 13948 / NRRL B-527 / VKM B-1787 / 2291 / W): trpD (Q97EF2)
- Clostridium beijerinckii (strain ATCC 51743 / NCIMB 8052) (Clostridium acetobutylicum): trpD (A6LU93)
- Clostridium kluyveri (strain ATCC 8527 / DSM 555 / NBRC 12016 / NCIMB 10680 / K1): trpD (A5N7N7)
- Clostridium kluyveri (strain NBRC 12016): trpD (B9E148)
- Colwellia psychrerythraea (strain 34H / ATCC BAA-681) (Vibrio psychroerythus): trpD (Q47YC2)
- Corynebacterium aurimucosum (strain ATCC 700975 / DSM 44827 / CIP 107346 / CN-1) (Corynebacterium nigricans): trpD (C3PKY4)
- Corynebacterium diphtheriae (strain ATCC 700971 / NCTC 13129 / Biotype gravis): trpD (Q6NEC1)
- Corynebacterium efficiens (strain DSM 44549 / YS-314 / AJ 12310 / JCM 11189 / NBRC 100395): trpD (Q8FLJ8)
- Corynebacterium glutamicum (strain ATCC 13032 / DSM 20300 / JCM 1318 / BCRC 11384 / CCUG 27702 / LMG 3730 / NBRC 12168 / NCIMB 10025 / NRRL B-2784 / 534): trpD (P06559)
- Corynebacterium glutamicum (strain R): trpD (A4QI74)
- Corynebacterium jeikeium (strain K411): trpD (Q4JWC7)
- Cupriavidus metallidurans (strain ATCC 43123 / DSM 2839 / NBRC 102507 / CH34) (Ralstonia metallidurans): trpD (Q1LIH4)
- Cupriavidus necator (strain ATCC 17699 / DSM 428 / KCTC 22496 / NCIMB 10442 / H16 / Stanier 337) (Ralstonia eutropha): trpD (Q0K6I1)
- Cupriavidus pinatubonensis (strain JMP 134 / LMG 1197) (Cupriavidus necator (strain JMP 134)): trpD (Q46WU8)
- Cytophaga hutchinsonii (strain ATCC 33406 / DSM 1761 / CIP 103989 / NBRC 15051 / NCIMB 9469 / D465): trpD (Q11PY2)
- Dechloromonas aromatica (strain RCB): trpD (Q47AC6)
- Dehalococcoides mccartyi (strain ATCC BAA-2266 / KCTC 15142 / 195) (Dehalococcoides ethenogenes (strain 195)): trpD (Q3Z6G6)
- Dehalococcoides mccartyi (strain CBDB1): trpD (Q3ZZ15)
- Deinococcus geothermalis (strain DSM 11300 / CIP 105573 / AG-3a): trpD (Q1IZP8)
- Deinococcus radiodurans (strain ATCC 13939 / DSM 20539 / JCM 16871 / CCUG 27074 / LMG 4051 / NBRC 15346 / NCIMB 9279 / VKM B-1422 / R1): trpD (Q9RTJ5)
- Delftia acidovorans (strain DSM 14801 / SPH-1): trpD (A9BS05)
- Desulfatibacillum aliphaticivorans: trpD (B8FA41)
- Desulfitobacterium hafniense (strain DSM 10664 / DCB-2): trpD (B8FVH5)
- Desulfitobacterium hafniense (strain Y51): trpD (Q24SK4)
- Desulforamulus reducens (strain ATCC BAA-1160 / DSM 100696 / MI-1) (Desulfotomaculum reducens): trpD (A4J146)
- Desulforudis audaxviator (strain MP104C): trpD (B1I3Z8)
- Desulfosudis oleivorans (strain DSM 6200 / JCM 39069 / Hxd3) (Desulfococcus oleovorans): trpD (A8ZZX1)
- Desulfotalea psychrophila (strain LSv54 / DSM 12343): trpD (Q6AMS5)
- Dictyoglomus thermophilum (strain ATCC 35947 / DSM 3960 / H-6-12): trpD (B5YD05)
- Dictyoglomus turgidum (strain DSM 6724 / Z-1310): trpD (B8DZP4)
- Dinoroseobacter shibae (strain DSM 16493 / NCIMB 14021 / DFL 12): trpD (A8LMJ6)
- Ectopseudomonas mendocina (strain ymp) (Pseudomonas mendocina): trpD (A4XZC6)
- Endomicrobium trichonymphae: trpD (B1GZB9)
- Erwinia tasmaniensis (strain DSM 17950 / CFBP 7177 / CIP 109463 / NCPPB 4357 / Et1/99): trpD (B2VKT4)
- Erythrobacter litoralis (strain HTCC2594): trpD (Q2NA97)
- Escherichia coli (strain K12): trpGD (P00904)
- Exiguobacterium artemiae (strain DSM 17290 / CCUG 55495 / CIP 109462 / JCM 13490 / 255-15) (Exiguobacterium sibiricum): trpD (B1YLS1)
- Flavobacterium johnsoniae (strain ATCC 17061 / DSM 2064 / JCM 8514 / BCRC 14874 / CCUG 350202 / NBRC 14942 / NCIMB 11054 / UW101) (Cytophaga johnsonae): trpD (A5FA70)
- Flavobacterium psychrophilum (strain ATCC 49511 / DSM 21280 / CIP 103535 / JIP02/86): trpD (A6GWZ4)
- Francisella philomiragia subsp. philomiragia (strain ATCC 25017 / CCUG 19701 / FSC 153 / O#319-036): trpD (B0TWF2)
- Francisella tularensis subsp. holarctica (strain FTNF002-00 / FTA): trpD (A7NF00)
- Francisella tularensis subsp. holarctica (strain OSU18): trpD (Q0BJW6)
- Francisella tularensis subsp. mediasiatica (strain FSC147): trpD (B2SEF6)
- Francisella tularensis subsp. novicida (strain ATCC 15482 / CCUG 33449 / U112): trpD (A0Q8R1)
- Francisella tularensis subsp. tularensis (strain WY96-3418): trpD (A4J0E5)
- Frankia alni (strain DSM 45986 / CECT 9034 / ACN14a): trpD (Q0RFI3)
- Geobacillus kaustophilus (strain HTA426): trpD (Q5KXU8)
- Geobacillus sp. (strain WCH70): trpD (C5D3D7)
- Geobacillus stearothermophilus (Bacillus stearothermophilus): trpD (Q9X6J5)
- Geobacillus thermodenitrificans (strain NG80-2): trpD (A4IQ85)
- Geobacter metallireducens (strain ATCC 53774 / DSM 7210 / GS-15): trpD (Q39SQ6)
- Geobacter sp. (strain M21): trpD (C6DYM5)
- Geobacter sulfurreducens (strain ATCC 51573 / DSM 12127 / PCA): trpD (Q74AH4)
- Geotalea daltonii (strain DSM 22248 / JCM 15807 / FRC-32) (Geobacter daltonii): trpD (B9M5M2)
- Geotalea uraniireducens (strain Rf4) (Geobacter uraniireducens): trpD (A5GES2)
- Gillisella ampelina (strain ATCC BAA-846 / DSM 112012 / S4) (Agrobacterium vitis): trpD (B9JX63)
- Glaesserella parasuis serovar 5 (strain SH0165) (Haemophilus parasuis): trpD (B8F815)
- Gloeobacter violaceus (strain ATCC 29082 / PCC 7421): trpD (Q7NGU2)
- Gluconobacter oxydans (strain 621H) (Gluconobacter suboxydans): trpD (Q5FNM7)
- Granulibacter bethesdensis (strain ATCC BAA-1260 / CGDNIH1): trpD (Q0BTY4)
- Haemophilus influenzae (strain 86-028NP): trpD (Q4QKA1)
- Haemophilus influenzae (strain ATCC 51907 / DSM 11121 / KW20 / Rd): trpD (P43858)
- Haemophilus influenzae (strain PittEE): trpD (A5UBZ6)
- Haemophilus influenzae (strain PittGG): trpD (A5UEN6)
- Hahella chejuensis (strain KCTC 2396): trpD (Q2S999)
- Halalkalibacterium halodurans (strain ATCC BAA-125 / DSM 18197 / FERM 7344 / JCM 9153 / C-125) (Bacillus halodurans): trpD (Q9KCB3)
- Haloarcula marismortui (strain ATCC 43049 / DSM 3752 / JCM 8966 / VKM B-1809) (Halobacterium marismortui): trpD (Q5V211)
- Halobacterium salinarum (strain ATCC 29341 / DSM 671 / R1): trpD (B0R622)
- Halobacterium salinarum (strain ATCC 700922 / JCM 11081 / NRC-1) (Halobacterium halobium): trpD (Q9HPG3)
- Haloferax volcanii (strain ATCC 29605 / DSM 3757 / JCM 8879 / NBRC 14742 / NCIMB 2012 / VKM B-1768 / DS2) (Halobacterium volcanii): trpD (P52562)
- Haloquadratum walsbyi (strain DSM 16790 / HBSQ001): trpD (Q18FI8)
- Halorhodospira halophila (strain DSM 244 / SL1) (Ectothiorhodospira halophila (strain DSM 244 / SL1)): trpD (A1WYT2)
- Halorubrum lacusprofundi (strain ATCC 49239 / DSM 5036 / JCM 8891 / ACAM 34): trpD (B9LQ96)
- Helicobacter acinonychis (strain Sheeba): trpD (Q17ZP2)
- Helicobacter pylori (strain ATCC 700392 / 26695) (Campylobacter pylori): trpD (P56737)
- Helicobacter pylori (strain DSM 105292 / G27): trpD (B5Z8S5)
- Helicobacter pylori (strain HPAG1): trpD (Q1CRX3)
- Helicobacter pylori (strain J99 / ATCC 700824) (Campylobacter pylori J99): trpD (Q9ZJU7)
- Helicobacter pylori (strain P12): trpD (B6JNC0)
- Helicobacter pylori (strain Shi470): trpD (B2UV44)
- Herminiimonas arsenicoxydans: trpD (A4G1P5)
- Herpetosiphon aurantiacus (strain ATCC 23779 / DSM 785 / 114-95): trpD (A9B148)
- Histophilus somni (strain 2336) (Haemophilus somnus): trpD (B0UU36)
- Hydrogenovibrio crunogenus (strain DSM 25203 / XCL-2) (Thiomicrospira crunogena): trpD (Q31J09)
- Hyphomonas neptunium (strain ATCC 15444): trpD (Q0C1A1)
- Idiomarina loihiensis (strain ATCC BAA-735 / DSM 15497 / L2-TR): trpD (Q5QX82)
- Ignicoccus hospitalis (strain KIN4/I / DSM 18386 / JCM 14125): trpD (A8ACG6)
- Jannaschia sp. (strain CCS1): trpD (Q28R66)
- Janthinobacterium sp. (strain Marseille) (Minibacterium massiliensis): trpD (A6SUH6)
- Koribacter versatilis (strain Ellin345): trpD (Q1IJR5)
- Lachnoclostridium phytofermentans (strain ATCC 700394 / DSM 18823 / ISDg) (Clostridium phytofermentans): trpD (A9KL44)
- Lachnospira eligens (strain ATCC 27750 / DSM 3376 / VPI C15-48 / C15-B4) (Eubacterium eligens): trpD (C4Z111)
- Lacticaseibacillus casei (Lactobacillus casei): trpD (P17170)
- Lacticaseibacillus casei (strain BL23) (Lactobacillus casei): trpD (B3W6W9)
- Lacticaseibacillus paracasei (strain ATCC 334 / BCRC 17002 / CCUG 31169 / CIP 107868 / KCTC 3260 / NRRL B-441) (Lactobacillus paracasei): trpD (Q03CY0)
- Lactiplantibacillus plantarum (strain ATCC BAA-793 / NCIMB 8826 / WCFS1) (Lactobacillus plantarum): trpD (Q88WI3)
- Lactococcus lactis subsp. cremoris (strain MG1363): trpD (A2RK17)
- Lactococcus lactis subsp. cremoris (strain SK11): trpD (Q02YA8)
- Lactococcus lactis subsp. lactis (strain IL1403) (Streptococcus lactis): trpD (Q02000)
- Laribacter hongkongensis (strain HLHK9): trpD (C1D7P3)
- Legionella pneumophila (strain Corby): trpD (A5IG81)
- Legionella pneumophila (strain Lens): trpD (Q5WY74)
- Legionella pneumophila (strain Paris): trpD (Q5X6R9)
- Legionella pneumophila subsp. pneumophila (strain Philadelphia 1 / ATCC 33152 / DSM 7513): trpD (Q5ZX98)
- Leifsonia xyli subsp. xyli (strain CTCB07): trpD (Q6AFI7)
- Leptospira borgpetersenii serovar Hardjo-bovis (strain JB197): trpD (Q04R23)
- Leptospira borgpetersenii serovar Hardjo-bovis (strain L550): trpD (Q04ZD2)
- Leptospira interrogans serogroup Icterohaemorrhagiae serovar Lai (strain 56601): trpD (Q8F708)
- Leptospira interrogans serogroup Icterohaemorrhagiae serovar copenhageni (strain Fiocruz L1-130): trpD (Q72PD0)
- Leptothrix cholodnii (strain ATCC 51168 / LMG 8142 / SP-6) (Leptothrix discophora (strain SP-6)): trpD (B1Y7I3)
- Leuconostoc mesenteroides subsp. mesenteroides (strain ATCC 8293 / DSM 20343 / BCRC 11652 / CCM 1803 / JCM 6124 / NCDO 523 / NBRC 100496 / NCIMB 8023 / NCTC 12954 / NRRL B-1118 / 37Y): trpD (Q03WZ9)
- Listeria innocua serovar 6a (strain ATCC BAA-680 / CLIP 11262): trpD (Q92B78)
- Listeria monocytogenes serotype 4a (strain HCC23): trpD (B8DHB1)
- Listeria monocytogenes serotype 4b (strain CLIP80459): trpD (C1KVS8)
- Listeria monocytogenes serotype 4b (strain F2365): trpD (Q71Z37)
- Listeria monocytogenes serovar 1/2a (strain ATCC BAA-679 / EGD-e): trpD (Q8Y6Q3)
- Listeria welshimeri serovar 6b (strain ATCC 35897 / DSM 20650 / CCUG 15529 / CIP 8149 / NCTC 11857 / SLCC 5334 / V8): trpD (A0AJ83)
- Mannheimia succiniciproducens (strain KCTC 0769BP / MBEL55E): trpD (Q65TF2)
- Maricaulis maris (strain MCS10) (Caulobacter maris): trpD (Q0APU5)
- Maridesulfovibrio salexigens (strain ATCC 14822 / DSM 2638 / NCIMB 8403 / VKM B-1763) (Desulfovibrio salexigens): trpD (C6C1D5)
- Marinobacter nauticus (strain ATCC 700491 / DSM 11845 / VT8) (Marinobacter aquaeolei): trpD (A1U6H0)
- Marinomonas sp. (strain MWYL1): trpD (A6VU64)
- Mesorhizobium japonicum (strain LMG 29417 / CECT 9101 / MAFF 303099) (Mesorhizobium loti (strain MAFF 303099)): trpD (Q98ME4)
- Metallosphaera sedula (strain ATCC 51363 / DSM 5348 / JCM 9185 / NBRC 15509 / TH2): trpD (A4YHE2)
- Methanobrevibacter smithii (strain ATCC 35061 / DSM 861 / OCM 144 / PS): trpD (A5UMC1)
- Methanocaldococcus jannaschii (strain ATCC 43067 / DSM 2661 / JAL-1 / JCM 10045 / NBRC 100440) (Methanococcus jannaschii): trpD (Q57686)
- Methanococcoides burtonii (strain DSM 6242 / NBRC 107633 / OCM 468 / ACE-M): trpD (Q12TL1)
- Methanococcus aeolicus (strain ATCC BAA-1280 / DSM 17508 / OCM 812 / Nankai-3): trpD (A6UW21)
- Methanococcus maripaludis (strain C5 / ATCC BAA-1333): trpD (A4FXH2)
- Methanococcus maripaludis (strain C6 / ATCC BAA-1332): trpD (A9AAU1)
- Methanococcus maripaludis (strain C7 / ATCC BAA-1331): trpD (A6VFU3)
- Methanococcus maripaludis (strain DSM 14266 / JCM 13030 / NBRC 101832 / S2 / LL): trpD (Q6LYI4)
